Ortholog: cullin 7
KEGG ortholog K10613
Symbol: CUL7

Pathways:
  Ubiquitin mediated proteolysis (map04120)

Diseases:
  3M syndrome (H00509)

Functional classification:
  KEGG Orthology (KO) > Brite Hierarchies > Protein families: genetic information processing > Ubiquitin system
  KEGG Orthology (KO) > Brite Hierarchies > Protein families: genetic information processing > Chromosome and associated proteins
  Ubiquitin system > Ubiquitin ligases (E3) > Multi subunit type E3 > Cul7 complex > Cullin
  Chromosome and associated proteins > Eukaryotic type > Centrosome formation proteins > 3M complex

Genes in model organisms:
  Homo sapiens (human): CUL7
  Mus musculus (house mouse): Cul7
  Rattus norvegicus (rat): Cul7

References:
  Tsunematsu R et al. Fbxw8 is essential for Cul1-Cul7 complex formation and for placental development. Mol Cell Biol 26:6157-69 (2006) doi:10.1128/MCB.00595-06
  Sarikas A et al. The cullin7 E3 ubiquitin ligase: a novel player in growth control. Cell Cycle 7:3154-61 (2008) doi:10.4161/cc.7.20.6922
  Andrews P et al. Cytoplasmic localized ubiquitin ligase cullin 7 binds to p53 and promotes cell growth by antagonizing p53 function. Oncogene 25:4534-48 (2006) doi:10.1038/sj.onc.1209490
